# Muscle-derived dystrobrevin-syntrophin complex
Organism: Mus musculus
Source: CORUM 5.0

Subunits:
- Dtna
- Snta1